MNXR167554: cyclohexane-1-carbonyl-CoA dehydrogenase (electron-transfer flavoprotein)

Reaction: oxidized [electron-transfer flavoprotein] + cyclohexane-1-carbonyl-CoA = reduced [electron-transfer flavoprotein] + cyclohex-1-ene-1-carbonyl-CoA
Not balanced or not checked.
Compounds:
- oxidized [electron-transfer flavoprotein] (MNXM1090203; rheaG:10685)
- cyclohexane-1-carbonyl-CoA (MNXM5111; chebi:76271), C28H42N7O17P3S, charge -4, SMILES CC(C)(COP(=O)([O-])OP(=O)([O-])OC[C@H]1O[C@@H](N2C=NC3=C2N=CN=C3N)[C@H](O)[C@@H]1OP(=O)([O-])[O-])[C@@H](O)C(=O)NCCC(=O)NCCSC(=O)C1CCCCC1
- reduced [electron-transfer flavoprotein] (MNXM1090204; rheaG:10686)
- cyclohex-1-ene-1-carbonyl-CoA (MNXM3956; chebi:76270), C28H40N7O17P3S, charge -4, SMILES CC(C)(COP(=O)([O-])OP(=O)([O-])OC[C@H]1O[C@@H](N2C=NC3=C2N=CN=C3N)[C@H](O)[C@@H]1OP(=O)([O-])[O-])[C@@H](O)C(=O)NCCC(=O)NCCSC(=O)C1=CCCCC1
EC numbers: 1.3.8.11 (cyclohexane-1-carbonyl-CoA dehydrogenase (electron-transfer flavoprotein))

The same reaction in each source database:
- Rhea 38935: cyclohexane-1-carbonyl-CoA + oxidized [electron-transfer flavoprotein] + H(+) = cyclohex-1-ene-1-carbonyl-CoA + reduced [electron-transfer flavoprotein]
